Enzyme: PKN1 (protein kinase N1)
Species: Homo sapiens
Database: iPTMnet

Substrates (phosphorylation sites) (14):
- TRAF1 (TNF receptor associated factor 1): S146 (neXtProt); PMID 18429822
- FOXO1 (forkhead box O1): S256 (SIGNOR); PMID 12560069
- HDAC5 (histone deacetylase 5): T292 (neXtProt); PMID 20188095
- EGFR (epidermal growth factor receptor): T678 (neXtProt); T678 (SIGNOR); PMID 21749319
- RAF1 (Raf-1 proto-oncogene, serine/threonine kinase): S338 (SIGNOR); S339 (SIGNOR); PMID 11733498, 15849194
- PGM1 (phosphoglucomutase 1): T467 (SIGNOR); PMID 15378030
- SNAI1 (snail family transcriptional repressor 1): S246 (SIGNOR); PMID 15833848
- MAPT (microtubule associated protein tau): S156 (HPRD); S200 (HPRD); S231 (HPRD); S263 (HPRD); S262 (HPRD); S294 (HPRD); T147 (HPRD); S214 (HPRD); S258 (HPRD); S320 (HPRD); S352 (HPRD); S637 (SIGNOR); PMID 11104762, 12387894, 12435421, 9546672, 9832145, 9199504, 11181841, 12226093, 19413330, 19562805, 9565682, 9771888
- CLIP1 (CAP-Gly domain containing linker protein 1): S312 (neXtProt); PMID 21749319
- MARCKS (myristoylated alanine rich protein kinase C substrate): S159 (HPRD); S163 (HPRD); S170 (HPRD); PMID 11930178, 18767875, 20068231, 8557118, 17287340, 18669648, 17322306, 18212344, 18578522, 18707149, 19413330, 19651622 and 3 more
- PGAM1 (phosphoglycerate mutase 1): S118 (SIGNOR); S23 (SIGNOR); PMID 12189148
- ARHGEF2 (Rho/Rac guanine nucleotide exchange factor 2): S886 (SIGNOR); PMID 14970201
- PKN1 (protein kinase N1): S372 (HPRD); S374 (HPRD); S380 (HPRD); S576 (HPRD); S608 (HPRD); T531 (HPRD); T64 (HPRD); S378 (HPRD); S582 (HPRD); S614 (HPRD); T537 (HPRD); T70 (HPRD); S376 (neXtProt); T64 (neXtProt); PMID 10792047, 10467162, 10441506, 8943281
- CDC25C (cell division cycle 25C): S216 (HPRD); S216 (neXtProt); S216 (SIGNOR); PMID 10557092, 11333986, 11551930, 20068231, 9278512, 9543386, 15791647
